folate transformations II (MetaCyc pathway)

22 reactions in ModelSEED biochemistry, ordered through shared intermediates.

1. Homocysteine + 5-Methyltetrahydrofolate => L-Methionine + Tetrahydrofolate
  5-Methyltetrahydrofolate:L-homocysteine S-methyltransferase, rxn00693; EC 2.1.1.13
2. NADP + Tetrahydrofolate <=> NADPH + H+ + Dihydrofolate
  5,6,7,8-tetrahydrofolate:NADP+ oxidoreductase, rxn00686; EC 1.5.1.3; dG'0 4.5 +/- 1.5 kcal/mol (openTECR)
3. NAD + 5-Methyltetrahydrofolate <=> NADH + H+ + 5-10-Methylenetetrahydrofolate
  5-methyltetrahydrofolate:NAD+ oxidoreductase, rxn04954; EC 1.5.1.20
4. H2O + Glycine + 5-10-Methylenetetrahydrofolate <=> L-Serine + Tetrahydrofolate
  5,10-Methylenetetrahydrofolate:glycine hydroxymethyltransferase, rxn00692; EC 2.1.2.1; dG'0 1.5 +/- 0.2 kcal/mol (openTECR)
5. ATP + Formate + Tetrahydrofolate <=> ADP + Phosphate + 10-Formyltetrahydrofolate
  Formate:tetrahydrofolate ligase (ADP-forming), rxn00690; EC 6.3.4.3; dG'0 -2.3 +/- 0.0 kcal/mol (openTECR)
6. H2O + 5-10-Methenyltetrahydrofolate <=> H+ + 10-Formyltetrahydrofolate
  5,10-Methenyltetrahydrofolate 5-hydrolase (decyclizing), rxn01211; EC 3.5.4.9; dG'0 -0.4 +/- 1.3 kcal/mol (openTECR)
7. Homocysteine + 5-METHYL-THF-GLU-N <=> L-Methionine + THF-GLU-N
  unnamed reaction, rxn45139; EC 2.1.1.13
8. NADP + THF-GLU-N <=> NADPH + H+ + DIHYDROFOLATE-GLU-N
  unnamed reaction, rxn41508; EC 1.5.1.3
9. NAD + 5-METHYL-THF-GLU-N <=> NADH + H+ + METHYLENE-THF-GLU-N
  unnamed reaction, rxn47086; EC 1.5.1.20
10. dUMP + METHYLENE-THF-GLU-N <=> dTMP + DIHYDROFOLATE-GLU-N
  unnamed reaction, rxn47426; EC 2.1.1.45
11. NADP + 5-10-Methylenetetrahydrofolate <=> NADPH + 5-10-Methenyltetrahydrofolate
  5,10-methylenetetrahydrofolate:NADP+ oxidoreductase, rxn00907; EC 1.5.1.5; dG'0 1.2 +/- 0.0 kcal/mol (openTECR)
12. H2O + 5-10-Methenyltetrahydrofolate <=> H+ + 5-Formyltetrahydrofolate
  S-Aminomethyldihydrolipoylprotein:(6S)-tetrahydrofolate aminomethyltransferase (ammonia-forming), rxn01652; EC 2.1.2.10
13. ATP + 5-Formyltetrahydrofolate => ADP + Phosphate + 5-10-Methenyltetrahydrofolate
  5-Formyltetrahydrofolate cyclo-ligase (ADP-forming), rxn01653; EC 6.3.3.2
14. NAD + Glycine + Tetrahydrofolate <=> NADH + CO2 + NH3 + 5-10-Methylenetetrahydrofolate
  glycine synthase, rxn00908; EC 1.4.4.2, 1.8.1.4, 2.1.2.10
15. 5-10-Methylenetetrahydrofolate + dUMP => dTMP + Dihydrofolate
  5,10-Methylenetetrahydrofolate:dUMP C-methyltransferase, rxn01520; EC 2.1.1.45
16. ATP + N5-Formyl-THF-Glu-N <=> ADP + Phosphate + 5-10-METHENYL-THF-GLU-N
  unnamed reaction, rxn40763; EC 6.3.3.2
17. H2O + 5-10-METHENYL-THF-GLU-N <=> H+ + N5-Formyl-THF-Glu-N
  unnamed reaction, rxn41948
18. NAD + Glycine + THF-GLU-N <=> NADH + CO2 + NH3
  unnamed reaction, rxn43154
19. H2O + 5-10-METHENYL-THF-GLU-N <=> H+ + FORMYL-THF-GLU-N
  unnamed reaction, rxn46254; EC 3.5.4.9
20. ATP + Formate + THF-GLU-N <=> ADP + Phosphate
  unnamed reaction, rxn46861; EC 6.3.4.3
21. NADP + METHYLENE-THF-GLU-N <=> NADPH + 5-10-METHENYL-THF-GLU-N
  unnamed reaction, rxn47599; EC 1.5.1.5
22. L-Serine + THF-GLU-N <=> H2O + Glycine
  unnamed reaction, rxn48466; EC 2.1.2.1

Classes: Folate Transformations; Folate Biosynthesis; Vitamin Biosynthesis; Cofactor, Prosthetic Group, Electron Carrier, and Vitamin Biosynthesis

Contains: formate assimilation into 5,10-methylenetetrahydrofolate; glycine biosynthesis I; N10-formyl-tetrahydrofolate biosynthesis